UBQLN3 (Homo sapiens): relations recorded in Comparative Toxicogenomics Database

UBQLN3 is affected by benzo[a]pyrene [PMID 27901495]; bis(2-ethylhexyl) phthalate [PMID 31163220]; methotrexate [PMID 17400583]; sodium arsenite [PMID 29301061].